Protein: dsk1
Organism: Schizosaccharomyces pombe
Source: Gene Ontology annotations (PomBase)
Regulator gene: SPBC530.14c, SR protein-specific kinase Dsk1

Targets (46):
- srp2 (SPAC16.02c), guard protein for 5'-capping of pre-mRNAs Srp2/Npl3: target of protein serine/threonine kinase activity, direct assay, PMID 10629038; target of protein serine/threonine kinase activity, direct assay, PMID 12186627; target of protein serine/threonine kinase activity, mutant phenotype, during or as part of positive regulation of protein import into nucleus, PMID 17362205; target of protein serine/threonine kinase activity, experiment, PMID 26167880
- srp1 (SPBC11C11.08), pre-mRNA-splicing factor srp1: target of protein serine/threonine kinase activity, direct assay, PMID 10629038; target of protein serine/threonine kinase activity, direct assay, PMID 12186627; target of protein serine/threonine kinase activity, mutant phenotype, during or as part of positive regulation of protein export from nucleus, PMID 17362205; target of protein serine/threonine kinase activity, experiment, PMID 26167880
- prp2 (SPBC146.07), U2 small nuclear RNA auxiliary factor small subunit, U2AF-59: target of protein serine/threonine kinase activity, direct assay, PMID 10629038; target of protein serine/threonine kinase activity, experiment, PMID 26167880; target of protein serine/threonine kinase activity, direct assay, PMID 9488736
- pma1 (SPAC1071.10c), P3-type proton ATPase Pma1: target of protein serine/threonine kinase activity, experiment, PMID 26167880
- prp22 (SPAC10F6.02c), ATP-dependent RNA helicase, spliceosomal Prp22: target of protein serine/threonine kinase activity, experiment, PMID 26167880
- cdc48 (SPAC1565.08), AAA family ATPase CDC48: target of protein serine/threonine kinase activity, experiment, PMID 26167880
- clp1 (SPAC1782.09c), Cdc14 family protein phosphatase Clp1: target of protein serine/threonine kinase activity, experiment, PMID 26167880
- tif471 (SPAC17C9.03), translation initiation factor eIF4G: target of protein serine/threonine kinase activity, experiment, PMID 26167880
- usp101 (SPAC19A8.13), U1 snRNP-associated protein Usp101: target of protein serine/threonine kinase activity, experiment, PMID 26167880
- rsd1 (SPAC19G12.07c), RNA-binding protein Rsd1: target of protein serine/threonine kinase activity, experiment, PMID 26167880
- cdc15 (SPAC20G8.05c), F-BAR domain protein Cdc15: target of protein serine/threonine kinase activity, experiment, PMID 26167880
- rbm8 (SPAC23A1.09), RNA-binding protein: target of protein serine/threonine kinase activity, experiment, PMID 26167880
- bbc1 (SPAC23A1.17), SH3 domain-containing protein: target of protein serine/threonine kinase activity, experiment, PMID 26167880
- rpb2 (SPAC23G3.01), DNA-directed RNA polymerase II subunit Rpb2: target of protein serine/threonine kinase activity, experiment, PMID 26167880
- sid2 (SPAC24B11.11c), serine/threonine protein kinase (NDR family) Sid2: target of protein serine/threonine kinase activity, experiment, PMID 26167880
- SPOM_SPAC25G10.01 (SPAC25G10.01), mRNA splicing or mRNA surveillance facor: target of protein serine/threonine kinase activity, experiment, PMID 26167880
- SPOM_SPAC30D11.14C (SPAC30D11.14c), RNA-binding protein: target of protein serine/threonine kinase activity, experiment, PMID 26167880
- spa2 (SPAC3G9.05), GTPase-activating protein: target of protein serine/threonine kinase activity, experiment, PMID 26167880
- rng2 (SPAC4F8.13c), IQ motif containing GTPase activating protein: target of protein serine/threonine kinase activity, experiment, PMID 26167880
- bdf2 (SPAC631.02), bromodomain-containing protein: target of protein serine/threonine kinase activity, experiment, PMID 26167880
- cdc5 (SPAC644.12), splicing factor Cdc5: target of protein serine/threonine kinase activity, experiment, PMID 26167880
- ase1 (SPAPB1A10.09), antiparallel microtubule cross-linking factor Ase1: target of protein serine/threonine kinase activity, experiment, PMID 26167880
- cwf22 (SPBC13E7.01), splicing factor Cwf22: target of protein serine/threonine kinase activity, experiment, PMID 26167880
- sce3 (SPBC18H10.04c), translation initiation factor: target of protein serine/threonine kinase activity, experiment, PMID 26167880
- top2 (SPBC1A4.03c), DNA topoisomerase II: target of protein serine/threonine kinase activity, experiment, PMID 26167880
- rpl8 (SPBC29A3.04), 60S ribosomal protein eL8: target of protein serine/threonine kinase activity, experiment, PMID 26167880
- tdh1 (SPBC32F12.11), glyceraldehyde-3-phosphate dehydrogenase Tdh1: target of protein serine/threonine kinase activity, experiment, PMID 26167880
- kin1 (SPBC4F6.06), MARK/PAR-1 kinase Kin1: target of protein serine/threonine kinase activity, experiment, PMID 26167880
- sds23 (SPBC646.13), protein sds23: target of protein serine/threonine kinase activity, experiment, PMID 26167880
- hob3 (SPBC725.09c), BAR adaptor protein Hob3: target of protein serine/threonine kinase activity, experiment, PMID 26167880
- usp103 (SPBP35G2.09), U1 snRNP-associated protein Usp103: target of protein serine/threonine kinase activity, experiment, PMID 26167880
- eap1 (SPCC14G10.04), eIF4E-associated protein Eap1: target of protein serine/threonine kinase activity, experiment, PMID 26167880
- snp27 (SPCC162.01c), U4/U5/U6 small nuclear ribonucleoprotein complex subunit: target of protein serine/threonine kinase activity, experiment, PMID 26167880
- ent1 (SPCC162.07), epsin: target of protein serine/threonine kinase activity, experiment, PMID 26167880
- scw1 (SPCC16C4.07), RNA-binding protein Scw1: target of protein serine/threonine kinase activity, experiment, PMID 26167880
- sum3 (SPCC1795.11), translation initiation RNA helicase Sum3: target of protein serine/threonine kinase activity, experiment, PMID 26167880
- tef3 (SPCC417.08), translation elongation factor eEF3: target of protein serine/threonine kinase activity, experiment, PMID 26167880
- pwi1 (SPCC825.05c), splicing coactivator Pwi1: target of protein serine/threonine kinase activity, experiment, PMID 26167880
- alp14 (SPCC895.07), microtubule polymerase alp14: target of protein serine/threonine kinase activity, experiment, PMID 26167880
- bpb1 (SPCC962.06c), zinc finger-splicing factor Bpb1: target of protein serine/threonine kinase activity, experiment, during or as part of mRNA cis splicing, via spliceosome, PMID 26167880
- pal1 (SPCP1E11.04c), protein Pal1: target of protein serine/threonine kinase activity, experiment, PMID 26167880
- klp9 (SPBC15D4.01c), kinesin-6 family microtubule motor protein Klp9: target of protein serine/threonine kinase activity, experiment, during or as part of mitotic M phase, regulation of mitotic nuclear division, PMID 32062975
- cdr2 (SPAC57A10.02), serine/threonine protein kinase Cdr2: target of protein serine/threonine kinase activity, experiment, PMID 32062975
- chr4 (SPBC1289.01c), SEL1/TPR repeat protein1, 3-beta-glucan synthase regulatory factor Chf3/Chr4: target of protein serine/threonine kinase activity, experiment, PMID 32062975
- rad52 (SPAC30D11.10), DNA recombination mediator Rad52 (previously Rad22): target of protein serine/threonine kinase activity, direct assay, during or as part of positive regulation of double-strand break repair via homologous recombination, PMID 39789818
- dsk1 (SPBC530.14c), SR protein-specific kinase Dsk1: target of protein serine/threonine kinase activity, direct assay, PMID 8485317; target of protein serine/threonine kinase activity, direct assay, PMID 9488736
